A KEGG ortholog group

Reactions catalysed:
(E)-4-(Trimethylammonio)but-2-enoyl-CoA + L-Carnitine <=> (E)-4-(Trimethylammonio)but-2-enoate + L-Carnitinyl-CoA (R10643)
4-Trimethylammoniobutanoyl-CoA + L-Carnitine <=> 4-Trimethylammoniobutanoate + L-Carnitinyl-CoA (R10644)

The ortholog described above: L-carnitine CoA-transferase
KEGG ortholog K08298
Symbol: caiB
EC: 2.8.3.21

Genes in model organisms:
Escherichia coli K-12 MG1655: caiB
